NADH-ubiquinone oxidoreductase chain 4 (gene ND4, UniProt Q8HC63, BMDBP00281)

Organism: Bos taurus
Type: enzyme
General function: Energy production and conversion
Specific function: Core subunit of the mitochondrial membrane respiratory chain NADH dehydrogenase (Complex I) that is believed to belong to the minimal assembly required for catalysis. Complex I functions in the transfer of electrons from NADH to the respiratory chain. The immediate electron acceptor for the enzyme is believed to be ubiquinone.

Associated metabolites
Ubiquinol; QH2; NADH; Ubiquinone; Ubiquinol-6